MNXR162659: Metabolism (Formation/Degradation) of SerPheLys

Reaction: L-lysine (MNXM1364268) + L-serine (MNXM737787) + L-phenylalanine (MNXM741664) = Seryl-Phenylalanyl-Lysine (MNXM744882) + 2 H2O (WATER)
Mass and charge balanced.
Compounds:
- L-lysine (MNXM1364268; chebi:32551), C6H15N2O2, charge 1, SMILES [NH3+]CCCC[C@H]([NH3+])C(=O)[O-]
- L-serine (MNXM737787; chebi:33384), C3H7NO3, charge 0, SMILES [NH3+][C@@H](CO)C(=O)[O-]
- L-phenylalanine (MNXM741664; chebi:58095), C9H11NO2, charge 0, SMILES [NH3+][C@@H](CC1=CC=CC=C1)C(=O)[O-]
- Seryl-Phenylalanyl-Lysine (MNXM744882; biggM:serphelys), C18H29N4O5, charge 1, SMILES N[C@H](CO)C(=O)N[C@@H](CC1=CC=CC=C1)C(=O)N[C@H](CCCC[NH3+])C(=O)O
- H2O (WATER; mnx:WATER), H2O, charge 0, SMILES [H]O[H]

The same reaction in each source database:
- BiGG SERPHELYSr (Metabolism (Formation/Degradation) of SerPheLys): L-Lysine + L-Phenylalanine + L-Serine = 2 H2O H2O + Seryl-Phenylalanyl-Lysine
- VMH SERPHELYSr: 2 Water + Seryl-Phenylalanyl-Lysine => L-serine + L-lysine + L-phenylalanine
